Caspase-11 Activation in Response to Bacterial Secretion Systems that Access the Host Cytosol
Caspase-11 Activation in Response to Bacterial Secretion Systems that Access the Host Cytosol. Cierra N. Casson, et al. PLoS Pathog. 2013 Jun;9(6):e1003400. PMC3675167, Figure 8

Three distinct inflammasome pathways are induced upon interaction of virulent bacteria with host cells. Translocation of flagellin into the host cytosol by specialized secretion systems triggers a NAIP5/NLRC4/caspase-1 inflammasome that leads to cell death, IL-1α, and IL-1β release. Virulent bacteria induce two separate pathways of caspase-11-dependent inflammasome activation through a two-signal model. First, TLR stimulation by PAMPs (signal one) leads to upregulation of pro-IL-1α, pro-IL-1β, NLRP3, and pro-caspase-11. Next, cytosolic detection of virulence activity, namely type III or type IV secretion (signal two), leads to caspase-11 processing and activation. Active caspase-11 contributes to NLRP3-mediated inflammasome activation and caspase-1-dependent IL-1β secretion. Caspase-11 also mediates caspase-1-independent cell death and IL-1α release through a pathway that is independent of the NLRP3/ASC and NAIP5/NLRC4 inflammasomes and involves an unknown host sensor.

Automatic matches of the figure's words to Homo sapiens gene names (unchecked): MYD88, NLRC4, NLRP3, IL1B
